# CALCOCO2 (calcium binding and coiled-coil domain 2)

Organism: Homo sapiens
Source: PhosphoSitePlus regulatory sites

Modified sites with a known effect (1):
- T39 phosphorylation: YIPGGDVtCHYTFTQ | domain SKICH | process: autophagy, altered | PMID 30459273

Protein type: Calcium-binding
UniProt: Q13137
